Adenine (cpd00128) in ModelSEED biochemistry

formula C5H5N5, charge 0, mass 135.0; SMILES Nc1ncnc2[nH]cnc12; InChIKey GFFGJBXGBJISGV-UHFFFAOYSA-N

Synonyms: 6-Aminopurine; 6-aminopurine; 9H-purin-6-amine; Ade; Adenin

KEGG C00147; MetaCyc ADENINE; ChEBI 16708; BiGG ade

Formed in:
- H2O + AMP => ribose-5-phosphate + Adenine (rxn00131, EC 3.2.2.4)
- PPi + AMP <=> PRPP + Adenine (rxn00139, EC 2.4.2.7, 2.4.2.8)
- H2O + S-Adenosyl-homocysteine <=> Adenine + S-Ribosylhomocysteine (rxn00143, EC 3.2.2.9)
- H2O + Adenosine <=> D-Ribose + Adenine (rxn00927, EC 3.2.2.1, 3.2.2.7)
- H2O + 5-Methylthioadenosine <=> Adenine + 5-Methylthio-D-ribose (rxn01021, EC 3.2.2.16, 3.2.2.9)
- Phosphate + 5-Methylthioadenosine <=> Adenine + methylthioribose-1-phosphate (rxn01022, EC 2.4.2.28)
- Phosphate + Adenosine <=> Adenine + Ribose 1-phosphate (rxn01138, EC 2.4.2.1)
- Phosphate + Deoxyadenosine <=> Adenine + deoxyribose-1-phosphate (rxn01859, EC 2.4.2.1)
- H+ [outside] + Adenine [outside] <=> H+ [inside] + Adenine [inside] (rxn05491)
- H2O + N6-Dimethylallyladenine + A <=> Adenine + 3-Methylbut-2-enal + AH2 (rxn06952, EC 1.5.99.12)
- H2O + 5'-Deoxyadenosine <=> Adenine + 5'-deoxyribose (rxn08013)
- Adenine [inside] <=> Adenine [outside] (rxn08065)
- ATP + Dephospho-CoA <=> Adenine + 2'-(5''-triphosphoribosyl)-3'-dephospho-CoA (rxn09320, EC 2.4.2.52, 2.7.8.25)
- H2O + 5'-Deoxyadenosine <=> Adenine + 5-Deoxy-D-ribose (rxn13649)
- H2O + AMP => Adenine + alpha-D-Ribose 5-phosphate (rxn15018, EC 3.2.2.4)
- H2O + Adenosine => Adenine + beta-D-Ribofuranose (rxn15162, EC 3.2.2.1, 3.2.2.7)
- H2O + N6-Dimethylallyladenine + Acceptor <=> Adenine + 3-Methylbut-2-enal + Donor-H2 (rxn17254, EC 1.5.99.12)
- H2O + Adenosine => Adenine + RIBOSE (rxn19072, EC 3.2.2.7)
- Phosphate + Deoxyadenosine <=> Adenine + DEOXY-RIBOSE-1P (rxn19453, EC 2.4.2.1)
- Phosphate + 5-Deoxy-5-chloroadenosine <=> Adenine + 5'-CIRP (rxn22072, EC 2.4.2.1)
- Phosphate + 5'-Deoxy-5'-fluoroadenosine <=> Adenine + 5-fluoro-5-deoxy-D-ribose-1-phosphate (rxn22093, EC 2.4.2.1)
- H2O + 6-amino-6-deoxyfutalosine <=> Adenine + Dehypoxanthine futalosine (rxn22791, EC 3.2.2.-, 3.2.2.30)
- Phosphate + AMP <=> Adenine + Ribose 1,5-bisphosphate (rxn25163)
- S-Adenosyl-L-methionine + tRNA-with-7-aminomethyl-7-deazaguanine <=> L-Methionine + H+ + Adenine + tRNAs-containing-epoxy-quenosine (rxn25988, EC 2.4.99.-, 2.4.99.17)
- ATP + MePn => Adenine + RPnTP (rxn26456, EC 2.7.8.37)
- O2 + 2-Oxoglutarate + N1-methyladenine => CO2 + Succinate + Formaldehyde + H+ + Adenine (rxn26485, EC 1.14.11.33)
- O2 + 2-Oxoglutarate + 1-ethyladenine => CO2 + Succinate + H+ + Acetaldehyde + Adenine (rxn26487, EC 1.14.11.33)
- Phosphate + H+ + 5-Methylthioadenosine <=> Adenine + 5-Methylthio-5-deoxy-D-ribose 1-phosphate (rxn30079)
- H2O + Adenosine => Adenine + Ribose (rxn30599)
- Phosphate + 5'-Deoxyadenosine <=> Adenine + 5-Deoxyribose-1-phosphate (rxn39250)
- ATP + (acetamidomethyl)phosphonate => Adenine + 5-triphospho-alpha-D-ribosyl-1-(2-N-acetamidomethylphosphonate) (rxn44549, EC 2.7.8.37)
- ATP + H+ + Glyphosate => Adenine + alpha-D-ribose-1-[N-(phosphonomethyl)glycine] 5-triphosphate (rxn44750)
- H2O + LMPR04000012 <=> Adenine + (5-D-ribonyl)hopane (rxn45809)
- H2O + DNA-Adenines <=> Adenine + DNA-containing-a-Apyrimidinic-Sites (rxn46657, EC 3.2.2.31)
- H2O + 16S-rRNA-adenine1408 <=> Adenine + AP-Site-Created (rxn46707)
- H2O + N6-Dimethylallyladenine + Sulfur-Acceptors <=> 2 H+ + Adenine + 3-Methylbut-2-enal + Donor-H2 (rxn48848)
- S-Adenosyl-L-methionine + 7-aminomethyl-7-carbaguanosine(34) in tRNA <=> L-Methionine + H+ + Adenine + epoxyqueuosine(34) in tRNA (rxn50055)
- H2O + ATP <=> Adenine + D-ribose 5-triphosphate (rxn51863)
- H2O + dAMP => Adenine + deoxyribose-5-phosphate (rxn54355)
- H2O + DNA-Adenines <=> Adenine + DNA-containing-abasic-Sites (rxn59420)
- H2O + Deoxyadenosine <=> Adenine + Thyminose (rxn60584)
- Donor-H2 + 6-Hydroxylaminopurine <=> H2O + Adenine + Acceptor (rxn60697)
Consumed in:
- H2O + H+ + Adenine => NH3 + HYXN (rxn00926, EC 3.5.4.2)
- Adenine + FADH2 + 3-Methylbut-2-enal => H2O + FAD + N6-Dimethylallyladenine (rxn23963, EC 1.5.99.-, 1.5.99.12)
- Adenine + FADH2 + 3-methyl-4-trans-hydroxy-2-butenal => H2O + FAD + Zeatin (rxn23967, EC 1.5.99.12)
- Adenine + FADH2 + 3-methyl-4-cis-hydroxy-2-butenal => H2O + FAD + cis-Zeatin (rxn23970, EC 1.5.99.12)
- Adenine + Nicotinate ribonucleotide <=> H+ + Niacin + 7-alpha-D-Ribosyladenine 5'-phosphate (rxn42051)
- Adenine + 2 Hydrogen oxide => H2O + H+ + 2-oxoadenine (rxn47724)
- Adenine + Inosine <=> Adenosine + HYXN (rxn59863)